Cellular and molecular mechanisms revealing the potential effects of magnesium ions on bone repair
Application of biodegradable implants in pediatric orthopedics: shifting from absorbable polymers to biodegradable metals. Yunan Lu, et al. Bioact Mater. 2025 Aug;50(NA). PMC12008652, F5

Cellular and molecular mechanisms revealing the potential effects of magnesium ions on bone repair. (a) A brief schematic diagram illustrationg the effect of Mg ions on surrounding cells involved in immune response, vascularization, bone formation and bone remodeling. Reproduced with permission from Ref. [113]. Copyright 2024, Elsevier.(b) A schematic illustration indicating that the activation of Mg-induced calcitonin gene-related peptide (CGRP) increases differentiation of periosteum stem cells (PSCs). Reproduced with permission from Ref. [114]. Copyright 2016, Springer Nature. (c) Potential biological functions of Mg2+ on cellular signaling pathways. Reproduced with permission from Ref. [113]. Copyright 2024, Elsevier. (d) The schematic diagram displaying magnesium leach liquor (MLL) reduces osteoclast differentiation and function by reducing NF-κB and NFATc1. Reproduced with permission from Ref. [117]. Copyright 2014, Elsevier. (e) Micro-CT pictures and accompanying analysis on control group and groups of PLGA and PMg size-III microspheres post operation for 16 weeks. ∗p < 0.05, ∗∗p < 0.01 and ∗∗∗p < 0.001. Reproduced with permission from Ref. [118]. Copyright 2018, Elsevier

Automatic matches of the figure's words to Homo sapiens gene names (unchecked): BMP2, CREB1, SP7, TRPM7, MAGT1, RAC1, TRAF6, NFATC1, LRP5, LRP6, TLR4, 100187907, CTSK
